Pathway figure: Hormetic signaling and mitochondrial adaptation induced by dietary polyphenols
Paper: From Growth Trajectory to Functional Decline: Age-Contextualized Nutritional Strategies for Muscle Vulnerability. A Narrative Review. Luisa Malaguarnera, et al. Nutrients. 2026 May;18(9). PMC13164821, F5

Caption: Hormetic signaling and mitochondrial adaptation induced by dietary polyphenols. Polyphenols such as resveratrol, quercetin, and epigallocatechin gallate activate adaptive stress-response pathways including the SIRT1–PGC-1α axis, promoting mitochondrial biogenesis and metabolic flexibility. Moderate reactive oxygen species (ROS) act as signaling mediators that stimulate mitochondrial adaptation, whereas excessive oxidative stress may impair anabolic signaling. The physiological impact of redox modulation differs between pediatric muscle, where oxidative stress may disrupt growth-related signaling, and aging muscle, where mitochondrial dysfunction and redox imbalance contribute to sarcopenia
